MNXR143179: Inositol phosphoryceramide synthase ceramide 2 26C (yeast specific)

Reaction: 1 2 Diacylglycerol (yeast specific) (MNXM1012) + Inositol phosphorylceramide ceramide 2 26C (yeast specific) (MNXM11887) = Phosphatidyl 1D myo inositol (yeast specific) (MNXM2273) + 100 Ceramide 2 Phytosphingosinen C260 (MNXM2989)
Not balanced or not checked.
Compounds:
- 1 2 Diacylglycerol (yeast specific) (MNXM1012; biggM:12dgr_SC)
- Inositol phosphorylceramide ceramide 2 26C (yeast specific) (MNXM11887; biggM:ipc226_SC)
- Phosphatidyl 1D myo inositol (yeast specific) (MNXM2273; biggM:ptd1ino_SC)
- Ceramide 2 Phytosphingosinen C260 (MNXM2989; biggM:cer2_26)

The same reaction in each source database:
- BiGG IPCS226_SC (Inositol phosphoryceramide synthase ceramide 2 26C (yeast specific)): 0.01 1 2 Diacylglycerol  yeast specific C3540H6644O500 + 0.01 Inositol phosphorylceramide  ceramide 2  26C   yeast specific C5000H9900N100O1200P100 = Ceramide 2  Phytosphingosinen C260  C44H89NO4 + 0.01 Phosphatidyl 1D myo inositol  yeast specific C4140H7644O1300P100
